MNXR153990: Transport of 3-Hydroxy-Glutarate, Extracellular, Antiport

Reaction: 2-oxoglutarate [side 1] + 3-hydroxyglutarate [side 2] = 2-oxoglutarate [side 2] + 3-hydroxyglutarate [side 1]
Mass and charge balanced. Transport between compartments.

The same reaction in each source database:
- BiGG 3OHGLUTACOAT3t (Transport of 3-Hydroxy-Glutarate, Extracellular, Antiport): 2-Oxoglutarate [cytosol] + 3-Hydroxy-Glutarate [extracellular] = 2-Oxoglutarate [extracellular] + 3-Hydroxy-Glutarate [cytosol]
- VMH 3OHGLUTACOAT3t: 2-Oxoglutarate [extracellular] + 3-Hydroxy-Glutarate [cytosol] => 2-Oxoglutarate [cytosol] + 3-Hydroxy-Glutarate [extracellular]
